TFAP2E
Organism: Homo sapiens
Identifier: Q6VUC0
Protein name: Transcription factor AP-2-epsilon

Regulation collected from pathway and interaction resources:
1. AR (Androgen receptor) regulates transcription of TFAP2E [HTRIdb; PMID 20610535]
2. SOX9 (Transcription factor SOX-9) induces transcription of TFAP2E [ExTRI, NTNU.Curated; PMID 19476490]

Intercellular roles and location: intracellular, transmembrane